Gluconeogenesis in Prochlorococcus marinus subsp. pastoris (strain CCMP1986 / NIES-2087 / MED4)

Class: Carbohydrate biosynthesis

Member: Glucose-6-phosphate isomerase, gene pgi (PMM0890), UniProt Q7V1I1, EC 5.3.1.9
  alpha-D-glucose 6-phosphate = beta-D-fructose 6-phosphate [RHEA:11816]
  Location: Cytoplasm
  Evidence for the pathway: by sequence model
Member: Triosephosphate isomerase, gene tpiA (PMM0829), UniProt Q7V1N4, EC 5.3.1.1
  D-glyceraldehyde 3-phosphate = dihydroxyacetone phosphate [RHEA:18585]
  Location: Cytoplasm
  Evidence for the pathway: by sequence model
